# BLASING_4H-CARBON-FIXCATION_DN

Organism: Arabidopsis thaliana
Source: PlantGSEA

Repressed-4h-carbon fixcation (Table S 6 PubmedID:16299223)

The diurnal cycle strongly influences many plant metabolic and physiological processes. Arabidopsis thaliana rosettes were harvested six times during 12-h-light/12-h-dark treatments to investigate changes in gene expression using atH1 arrays. Diagnostic gene sets were identified from published or in-house expression profiles of the response to light, sugar, nitrogen, and water deficit in seedlings and 4 h of darkness or illumination at ambient or compensation point [CO2]. Many sugar-responsive genes showed large diurnal expression changes, whose timing matched that of the diurnal changes of sugars. A set of circadian-regulated genes also showed large diurnal changes in expression. Comparison of published results from a free-running cycle with the diurnal changes in Columbia-0 (Col-0) and the starchless phosphoglucomutase (pgm) mutant indicated that sugars modify the expression of up to half of the clock-regulated genes. Principle component analysis identified genes that make large contributions to diurnal changes and confirmed that sugar and circadian regulation are the major inputs in Col-0 but that sugars dominate the response in pgm. Most of the changes in pgm are triggered by low sugar levels during the night rather than high levels in the light, highlighting the importance of responses to low sugar in diurnal gene regulation. We identified a set of candiDate regulatory genes that show robust responses to alterations in sugar levels and change markedly during the diurnal cycle.

Genes (205):
OPR1, AT1G34040, AT2G44130, AT3G15630, WNK4, AT2G33830, UGT73B2, AT1G21000, ATAF1, AT1G76590, AT3G15450, AT1G69890, NAC047, J11, NAP, AT4G37220, IGMT1, UMAMIT33, AT2G05540, AT3G22060, AT1G09500, TCH3, AT1G68440, SIP2, AT3G18560,
AT2G28400, J8, AT5G33355, AT5G52760, GSTU7, AKINBETA1, MEE14, AT2G31945, UGT74E2, CYP81D11, AT1G72060, SUFE2, AT1G67920, BMY3, SIS, AT5G39520, AT1G07040, AT1G52200, MIOX2, AT1G10585, AT3G10020, PLPB, GSTU24, HGO, AT2G15880,
UGE1, AT1G22190, AT3G02480, UGE3, AT3G07350, AT1G26380, CYP81D8, ATG8E, BT5, AT2G32150, CSLE1, ARCK1, ATG8H, UGT74F2, AT5G61820, CAT6, CYP71B3, AT2G20670, BCAT-2, AT4G39675, ACR9, AT5G57910, NAC6, AT1G30720, MCCA,
AT1G05340, AT5G43450, AT5G22920, NAC102, AT3G62950, AT2G41730, AT5G16340, AAE17, CYP89A9, DIN10, PSK4, HIR2, AT1G10140, AT1G22890, AT4G33150, PSY1, BGAL4, AT4G20860, AT1G80440, AT5G18130, MKK9, RMA1, PNP-A, NUDX13, PDS1,
CRF6, GRXS13, TPS10, RVE1, AT1G25400, ALDH7B4, FBS1, LTP4, AT1G19020, AT3G60420, BT2, MES16, DJ1A, IGMT2, AT1G02660, DIN4, AT5G19120, UGT73C1, SEN1, AT4G33420, PP2-A13, AT3G45730, GDPD2, AT1G19530, AAE5,
HSPRO2, RD26, CYP71B23, UGT73C6, MSS1, HR4, WRI4, TPS11, OPR2, AOX1A, STZ, AT2G04050, TCH4, AT1G34060, STP1, LEA7, GLYI7, PGIP1, NAC3, DOGT1, ERD5, ASN1, AT3G15760, BXL1, WRKY40,
IVD, GSTU4, BCA6, ATL8, WRKY25, AT5G08350, SOT12, GLYI4, ATL15, UGT73B3, BGAL1, PLA2A, AT3G04000, UGT73B1, AT1G76600, DYL1, IGMT3, ABCB4, BXL2, NAC032, CYP81F2, AT2G27830, HB-12, AT1G62510, AT2G15960,
AT4G27450, TPS9, AT4G16680, AT4G01870, GDH2, UGT75B1, THA1, TAT7, AT1G10340, GSTU1, EXL4, AT1G21400, AT1G19540, AT2G30600, AT3G59930, AGT3, AT5G40690, MIOX4, PRR5, AT1G54740, DREB2A, AT2G17500, AT1G13990, BCB, AT4G29950,
AT5G57655, bZIP1, AT2G17880, CAD1, AT1G15670

Authors: Liming Lai and Xijin Ge
Collection: Literature
